OptFlux repository model iCAC490: Nitrogen reduction and fixation
Organism: Clostridium acetobutylicum ATCC 824
4 reactions and 3 genes.

1. Formamide amidohydrolase, EC 3.5.1.49
   H2O + Formamide <-> NH3 + Formate + 0.01 H+  (cytoplasm)
   Genes: Unassigned

2. nitrite:ferredoxin oxidoreductase, EC 1.7.7.2
   2 H+ + Reduced ferredoxin + Nitrate -> H2O + Nitrite + Oxidized ferredoxin  (cytoplasm)
   Genes: Unassigned

3. Ammonia:ferredoxin oxidoreductase, EC 1.7.7.1
   7.99 H+ + Nitrite + 3 Reduced ferredoxin -> 2 H2O + NH3 + 3 Oxidized ferredoxin  (cytoplasm)
   Genes: CAC0094

4. reduced ferredoxin:dinitrogen oxidoreductase (ATP-hydrolysing), EC 1.18.6.1
   16 H2O + 16 ATP + 1.59 H+ + 4 Reduced ferredoxin + Nitrogen -> 16 ADP + 16 Orthophosphate + 2 NH3 + 4 Oxidized ferredoxin + Hydrogen  (cytoplasm)
   Genes: CAC0253|CAC0256|CAC0257

Genes: Unassigned, CAC0094, CAC0253|CAC0256|CAC0257